Global and specific regulation of translation initiation
Translational regulation in response to stress in Saccharomyces cerevisiae . Robert A. Crawford, et al. Yeast. 2019 Jan;36(1):5-21. PMC6492140, F1

Global and specific regulation of translation initiation. (a) Overview of the major steps (numbered) in the cap‐dependent translation initiation pathway in Saccharomyces cerevisiae. (b) Global mechanisms for translational repression in response to different stresses. Mechanisms that interfere with the initiation pathway are shown in red. (c) Overview of mechanisms that promote translational upregulation or maintenance of specific mRNAs contrary to global stress‐induced repression (shown in green). Note that the elements and mechanisms shown may also combine to influence translation negatively, depending on their context [Colour figure can be viewed at wileyonlinelibrary.com]

Candidate Homo sapiens genes, from OCR of the figure and alias matching: ELF2, ELF5, EIF5, EIF4E
